MIBiG BGC0002198: nanangelenin B, terreazepine

Organism: Aspergillus terreus var. terreus (NCBI taxon 2081996)
Biosynthetic class: NRPS, Type I
Locus: MT376588.1, positions 1-114922. Evidence linking the locus to the compound: Heterologous expression; Knock-out studies
Annotation: completeness unknown, quality questionable.

Compounds
nanangelenin B: SMILES NC1=CC=CC=C1C(=O)N[C@H]1CC(=O)C2=CC=CC=C2NC1=O; database ids npatlas:NPA032973
terreazepine: SMILES NC1=C(C=CC=C1)C(=O)NC1CC(=O)C2=CC=CC=C2NC1=O

Genes, in cluster order
FAC38_01 (1041 aa, - strand). predicted role: regulatory
FAC38_02 (172 aa, + strand)
FAC38_03 (302 aa, - strand)
FAC38_04 (518 aa, + strand). predicted role: biosynthetic, additional; domains p450
FAC38_06 (405 aa, - strand)
FAC38_07 (472 aa, + strand). predicted role: transport
FAC38_08 (607 aa, - strand). predicted role: biosynthetic, additional
FAC38_09 (395 aa, - strand)
FAC38_10 (274 aa, + strand). predicted role: biosynthetic, additional; domain order PKS_KR
FAC38_11 (473 aa, + strand). predicted role: biosynthetic, additional; domains DAO
FAC38_12 (414 aa, + strand)
FAC38_13 (785 aa, - strand)
FAC38_14 (634 aa, + strand)
FAC38_15 (549 aa, - strand). predicted role: transport
FAC38_16 (QMS79048.1; 513 aa, - strand): putative transporter C1039.04. predicted role: transport
FAC38_17 (QMS79049.1; 365 aa, - strand): alcohol dehydrogenase 4. predicted role: biosynthetic, additional; domain order PKS_ER
FAC38_18 (QMS79050.1; 447 aa, - strand): mannan endo-1,6-alpha-mannosidase DCW1
FAC38_19 (QMS79051.1; 539 aa, + strand): acetamidase. predicted role: biosynthetic, additional
FAC38_20 (QMS79052.1; 348 aa, + strand): alkylglycerol monooxygenase
FAC38_21 (QMS79053.1; 526 aa, + strand): bifunctional solanapyrone synthase. predicted role: biosynthetic, additional
FAC38_22 (QMS79054.1; 651 aa, - strand): lysine/arginine permease. predicted role: biosynthetic, additional
FAC38_23 (QMS79055.1; 420 aa, + strand): putative protein unc-13 C
FAC38_24 (QMS79056.1; 937 aa, - strand): G-type lectin S-receptor-likeserine/threonine-protein kinase RLK1. predicted role: regulatory; domains Pkinase
FAC38_25 (QMS79057.1; 487 aa, - strand): dimethyl-sulfide monooxygenase. predicted role: biosynthetic, additional
FAC38_26 (QMS79058.1; 564 aa, + strand): putative urea active transporter 1
FAC38_27 (QMS79059.1; 252 aa, - strand): hypothetical protein
FAC38_28 (QMS79060.1; 215 aa, + strand): hypothetical protein
FAC38_29 (QMS79061.1; 87 aa, + strand): follistatin-related protein 4
FAC38_30 (QMS79062.1; 486 aa, + strand): ENOG410PXBM ankyrin repeat protein
FAC38_31 (QMS79063.1; 468 aa, - strand): zinc-type alcohol dehydrogenase-like protein C1198.01. predicted role: biosynthetic, additional; domains ADH_N
FAC38_32 (QMS79064.1; 510 aa, - strand): high-affinity glucose transporter HXT2. predicted role: transport
FAC38_33 (QMS79065.1; 513 aa, + strand): beta-fructofuranosidase insoluble isoenzyme CWINV1
FAC38_34 (QMS79066.1; 558 aa, - strand): transcriptional activator protein DAL81
FAC38_35 (QMS79067.1; 2510 aa, - strand): nonribosomal peptide synthetase 12. predicted role: biosynthetic; domain order AMP-binding - PCP - Condensation_DCL - AMP-binding - PCP - Condensation_DCL - PCP
FAC38_36 (QMS79068.1; 420 aa, - strand): indoleamine 2,3-dioxygenase
FAC38_37 (QMS79069.1; 172 aa, + strand): thaumatin-like protein
FAC38_38 (QMS79070.1; 379 aa, - strand): anhydro-N-acetylmuramic acid kinase
FAC38_39 (QMS79071.1; 570 aa, + strand): fumitremorgin C synthase. predicted role: biosynthetic, additional; domains p450
FAC38_40 (QMS79072.1; 455 aa, + strand): ENOG410PGZ4 transporter. predicted role: transport
FAC38_41 (QMS79073.1; 329 aa, + strand): kinesin light chain

Assembly line
Modules named Unk have no recorded position, so they may be out of order or listed twice.
Module Unk01 on FAC38_35 (NRPS type1): adenylation selecting anthranilic acid [Structure-based inference [PMID 32843555]]
Module Unk02 on FAC38_35 (NRPS type1): adenylation selecting kynurenine [Structure-based inference [PMID 32843555]]

References: PMID 32843555